Reaction: (4E,8Z)-4-sphinga-4,8-dienine ceramide (MNXM172503) + CoA (MNXM727276) = sphinga-(4E,8Z)-dienine (MNXM31183) + an acyl-CoA (MNXM729253)
Not balanced or not checked.
Compounds:
- (4E,8Z)-4-sphinga-4,8-dienine ceramide (MNXM172503; chebi:85952), C19H34NO3*, charge 0, SMILES [*]C(=O)N[C@@H](CO)[C@H](O)/C=C/CC/C=C\CCCCCCCCC
- CoA (MNXM727276; chebi:57287), C21H32N7O16P3S, charge -4, SMILES CC(C)(COP(=O)([O-])OP(=O)([O-])OC[C@H]1O[C@@H](N2C=NC3=C2N=CN=C3N)[C@H](O)[C@@H]1OP(=O)([O-])[O-])[C@@H](O)C(=O)NCCC(=O)NCCS
- sphinga-(4E,8Z)-dienine (MNXM31183; chebi:157606), C18H36NO2, charge 1, SMILES CCCCCCCCC/C=C\CC/C=C/[C@@H](O)[C@@H]([NH3+])CO
- an acyl-CoA (MNXM729253; metacycM:ACYL-COA), C22H31N7O17P3S*, charge -4, SMILES [*]C(=O)SCCNC(=O)CCNC(=O)[C@H](O)C(C)(C)COP(=O)([O-])OP(=O)([O-])OC[C@H]1O[C@@H](N2C=NC3=C2N=CN=C3N)[C@H](O)[C@@H]1OP(=O)([O-])[O-]

The same reaction in each source database:
- MetaCyc: an acyl-CoA + (4E,8Z)-sphinga-4,8-dienine => a (4E,8Z)-4-sphinga-4,8-dienine ceramide + coenzyme A + H+

Names: sphingosine N-acyltransferase
EC numbers: 2.3.1.24 (sphingosine N-acyltransferase)
Source identifiers: MetaCyc RXN-20404
MetaNetX MNXR164786
